Hydrogen sulfide biosynthesis in Shewanella putrefaciens (strain CN-32 / ATCC BAA-453)

Class: Sulfur metabolism

Sub-pathway: sulfite from sulfate
Step 1 of 3: Sulfate adenylyltransferase subunit 2, gene cysD (Sputcn32_3043), UniProt A4Y9X3, EC 2.7.7.4
  sulfate + ATP + H(+) = adenosine 5'-phosphosulfate + diphosphate [RHEA:18133]
  Evidence for the pathway: by sequence model
Step 2 of 3: Adenylyl-sulfate kinase, gene cysC (Sputcn32_3040), UniProt A4Y9X0, EC 2.7.1.25
  adenosine 5'-phosphosulfate + ATP = 3'-phosphoadenylyl sulfate + ADP + H(+) [RHEA:24152]
  Function: Catalyzes the synthesis of activated sulfate.
  Evidence for the pathway: by sequence model

Sub-pathway: hydrogen sulfide from sulfite (NADPH route)
Step 1 of 1: Sulfite reductase [NADPH] hemoprotein beta-component, gene cysI (Sputcn32_3063), UniProt A4Y9Z3, EC 1.8.1.2
  hydrogen sulfide + 3 NADP(+) + 3 H2O = sulfite + 3 NADPH + 4 H(+) [RHEA:13801]
  Cofactors: siroheme, [4Fe-4S] cluster
  Evidence for the pathway: by sequence model
